Candidate Homo sapiens genes, from OCR of the figure and alias matching: CTNNB1, ACTA1, F11R, ACTG1, NPR2, ACTC1, ACTG2, ACTA2, ACTB

Caption: A schematic model illustrating that CNP regulates BTB dynamics by promoting endocytosis of integral membrane proteins. This effect, coupled with degradation of proteins at the BTB possibly via the ubiquitination/lysosomal pathway under the influence of other molecules, in turn reduces the steady-state levels of integral membrane proteins at the BTB. The net result opens the BTB to facilitate preleptotene spermatocyte migration that occurs at stage VIII of the epithelial cycle. It is likely that CNP is working in concert with other molecules in the microenvironment of the seminiferous epithelium, such as TGF-β3 and TNFα, to regulate BTB dynamics.
Paper: C-type natriuretic peptide regulates blood–testis barrier dynamics in adult rat testes. Weiliang Xia, et al. Proc Natl Acad Sci U S A. 2007 Mar 6;104(10):3841-3846. PMC1820671, Fig. 5
Pathway figure: A schematic model illustrating that CNP regulates BTB dynamics by promoting endocytosis of integral membrane proteins
